Organism: Homo sapiens
Source: DisGeNet, disease

Members (3):
1. CXCL10, CXCL11, CXCL9

Category: Painful Bladder Syndrome